Pathway figure: Adiponectin Ameliorates GMH-Induced Brain Injury by Regulating Microglia M1/M2 Polarization Via AdipoR1/APPL1/AMPK/PPARG Signaling Pathway in Neonatal Rats
Paper: Adiponectin Ameliorates GMH-Induced Brain Injury by Regulating Microglia M1/M2 Polarization Via AdipoR1/APPL1/AMPK/PPARγ Signaling Pathway in Neonatal Rats. Ningbo Xu, et al. Front Immunol. 2022;13:873382. PMC9203698, F9

Caption: Adiponectin regulates microglia polarization and exerts neuroprotective effects via AdipoR1/APPL1/AMPK/PPARγ signaling pathway.
